glycerol degradation I

Organism: Homo sapiens
Source: HumanCyc (gene list; steps from MetaCyc)

Identifier: PWY-4261-1

Genes (6): AQP7, AQP9, GK, GK2, GK5, GPD2
